Arabidopsis thaliana: enzymatic reactions outside pathways, no EC number (part 2 of 2)

Source: AraCyc

Reactions (part 2 of 2):
- 24-methylidenelophenol + dioxygen + a ferrocytochrome b5 + H+ => 4α-hydroxymethyl-ergosta-7,24(24^1)-dien-3β-ol + a ferricytochrome b5 + H2O (EC 1.14.13; RXN-11930)
   enzyme: 24-methylenelophenol methyl oxidase, encoded by AT1G07420; evidence: PMID 11707264, 14653780. Note: Several lines of evidence suggest that this enzyme is involved in the second of two demethylation steps that occur during plant sterol biosynthesis [PMID 14653780]. It should be capable of performing the reaction: 4α-methyl-δ7-sterol + 3 NADPH + 3H+ + 3 O2 -> a 4α-carboxy, δ-7-sterol + 3 NADP+ + 3 H2O. Enzymes of this class carry out three successive monooxygenation steps on the methyl group causing it to undergo the following series of changes: CH3->CH2OH->CHO->COOH. The final product of these reactions can then be acted on by a 3β-hydroxysteroid-dehydrogenase/C4-decarboxylase and a 3-keto-reductase to produce the final demethylated product [PMID 14653780]. To date, no direct assays of this enzyme's activities have been performed.
- a [glycerolipid]-(E)-11-methyl-12-octadec-12-enoate + dioxygen + an oxidized electron acceptor => a [glycerolipid]-10,13-epoxy-11-methyl-octadecadienoate + H2O + a reduced electron acceptor (RXN-16881)
   enzyme: enzyme, encoded by AT3G23530, AT3G23510
- β-amyrin + a reduced [NADPH-hemoprotein reductase] + dioxygen => 30-hydroxy-β-amyrin + an oxidized [NADPH-hemoprotein reductase] + H2O (EC 1.14.13; RXN-13489)
   enzyme: enzyme, encoded by AT3G14620, AT3G14660
- a uridine34 in tRNA + GTP + a 5,10-methylenetetrahydrofolate + glycine + H2O + an oxidized electron acceptor => a 5-carboxymethylaminomethyluridine34 in tRNA + GDP + phosphate + a 7,8-dihydrofolate + 2 H+ + a reduced electron acceptor (RXN0-7068)
   enzyme: enzyme, encoded by AT1G78010, AT2G13440
- UDP-α-D-galactose + an XXXG xylogulcan => an XXLG xylogulcan + UDP (RXN-9462)
   enzyme: enzyme, encoded by AT2G29040, AT5G41250, AT4G22580, AT1G63450, AT1G68470, AT5G62220, AT4G13990, AT2G31990, AT2G32740, AT2G32750
   enzyme: xyloglucan galactosyltransferase, encoded by KAM1 (AT2G20370); located in Golgi apparatus; evidence: PMID 12837954, 15863516. Note: Biochemical analysis using crude extracts from Komagataella pastoris cells over-expressing the Arabidopsis thaliana KAM1 protein using radiolabeled UDP-D-galactose as the donor substrate revealed that this xyloglucan galactosyltransferase attaches a D-galactose residue specifically to the third xylose residue within the XXXG core structure [PMID 12837954]. The KAM1 gene product has also been implicated in endomembrane organization, and appears to be necessary for cell elongation [PMID 15863516].
- UDP-α-D-galactose + an XLXG xylogulcan => an XLLG xylogulcan + UDP + H+ (RXN-12417)
   enzyme: enzyme, encoded by AT2G29040, AT5G41250, AT4G22580, AT1G63450, AT1G68470, AT5G62220, AT4G13990, AT2G31990, AT2G32740, AT2G32750
   enzyme: xyloglucan galactosyltransferase, encoded by KAM1 (AT2G20370); located in Golgi apparatus; evidence: PMID 12837954, 15863516. Note: Biochemical analysis using crude extracts from Komagataella pastoris cells over-expressing the Arabidopsis thaliana KAM1 protein using radiolabeled UDP-D-galactose as the donor substrate revealed that this xyloglucan galactosyltransferase attaches a D-galactose residue specifically to the third xylose residue within the XXXG core structure [PMID 12837954]. The KAM1 gene product has also been implicated in endomembrane organization, and appears to be necessary for cell elongation [PMID 15863516].
- 4α-hydroxymethyl,4β,14α-dimethyl-9β,19-cyclo-5α-cholest-24-en-3β-ol + 2 ferrocytochrome b5 + dioxygen + 2 H+ => 4α-formyl,4β,14α-dimethyl-9β,19-cyclo-5α-cholest-24-en-3β-ol + 2 ferricytochrome b5 + 2 H2O (EC 1.14.13; RXN-11947)
   enzyme: 4α-hydroxymethyl,4β,14α-dimethyl-9β,19-cyclo-5α-cholest-24-en-3β-ol-4α-methyl oxidase, encoded by AT4G12110; evidence: PMID 14653780. Note: Several lines of evidence suggest that this enzyme is involved in the first of two demethylation steps that occur during plant sterol biosynthesis [PMID 14653780]. It should be capable of performing the reaction: a 4,4-dimethyl-9β,19-cyclopropylsterol + 3NADPH + 3H+ + 3O2 -> a 4α-carboxy, 4β-methyl-9β,19-cyclopropylsterol) + 3NADP+ + 3H2O. Enzymes of this class carry out three successive monooxygenation steps on the methyl group causing it to undergo the following series of changes: CH3->CH2OH->CHO->COOH. The final product of these reactions can then be acted on by a 3β-hydroxysteroid-dehydrogenase/C4-decarboxylase and a 3-keto-reductase to produce the final monomethylated product [PMID 14653780]. But, to date, no direct assays of this enzyme's activities have been performed.
- ADP + H2O <=> H+ + AMP + phosphate (EC 3.6.1.5; RXN-10862)
   enzyme: ADP phosphatase, encoded by APY2 (AT5G18280), AT3G04080
- cycloartenol + 2 ferrocytochrome b5 + dioxygen + 2 H+ => 4α-hydroxymethyl,4β,14α-dimethyl-9β,19-cyclo-5α-cholest-24-en-3β-ol + 2 ferricytochrome b5 + H2O (EC 1.14.13; RXN-11946)
   enzyme: cycloartenol 4α-methyl oxidase, encoded by AT4G12110; evidence: PMID 14653780. Note: Several lines of evidence suggest that this enzyme is involved in the first of two demethylation steps that occur during plant sterol biosynthesis [PMID 14653780]. It should be capable of performing the reaction: a 4,4-dimethyl-9β,19-cyclopropylsterol + 3NADPH + 3H+ + 3O2 -> a 4α-carboxy, 4β-methyl-9β,19-cyclopropylsterol) + 3NADP+ + 3H2O. Enzymes of this class carry out three successive monooxygenation steps on the methyl group causing it to undergo the following series of changes: CH3->CH2OH->CHO->COOH. The final product of these reactions can then be acted on by a 3β-hydroxysteroid-dehydrogenase/C4-decarboxylase and a 3-keto-reductase to produce the final monomethylated product [PMID 14653780]. But, to date, no direct assays of this enzyme's activities have been performed.
- quercetin + UDP-α-D-glucose <=> H+ + quercetin 3'-O-glucoside + UDP (RXN-10787)
   enzyme: quercetin 3'-O-glucosyltransferase, encoded by UGT71C2 (AT2G29740), UGT88A1 (AT3G16520), UGT71C1 (AT2G29750)
- ADP-D-ribose + H2O => AMP + α-D-ribose-1-phosphate + 2 H+ (RXN-10763)
   enzyme: ADP-ribose pyrophosphohydrolase, encoded by ThiC (AT2G29630); located in chloroplast, chloroplast stroma. Note: HMP-P synthase catalyzes the first step in one branch of the thiamine (vitamin B1) biosynthesis pathway in Arabidopsis. Plants lacking this enzyme die prematurely without exogenous thiamine supplementation [PMID 18332905, 18048325]. ThiC, the homolog from E.coli has been shown to perform this "remarkable rearrangement reaction" in vitro [PMID 15326535]. Under these conditions, ThiC can catalyze the conversion of 5-amino-1-(5-phospho-β-D-ribosyl)imidazole (AIR) to 4-amino-2-methyl-5-pyrimidinemethanol (HMP), but it is believed to produce 4-amino-2-methyl-5-(phosphooxymethyl)pyrimidine during thiamine biosynthesis in E.coli [PMID 15326535]. Full enzyme activity requires NADH, NADPH, and S-adenosyl-L-methionine (SAM). Despite the requirement for SAM, all of the carbon and nitrogen atoms in HMP appear to arise from AIR based on isotopic labeling studies, and SAM does not serve as a methyl donor or as as 5' deoxyadenosyl radical source [PMID 15326535]. The ability of HMP-P synthase from Arabidopsis to complement a thiC E.coli mutant suggests that it has the same biochemical function [PMID 18332905], but its activity and co-factor requirements have not been experimentally tested. HMP-P synthase is an Fe-S cluster protein that localizes to the stroma of the chloroplast [PMID 18048325]. There is evidence that the transcript level for this enzyme is reduced in the presence of thiamine pyrophosphate (TPP) through the operation of a riboswitch present in the 3' UTR of the ThiC mRNA. Binding of TPP appears to alter the RNA folding pattern, change the 3' processing pattern, and reduce ThiC transcript stability [PMID 17993623]. This ThiC 3' UTR regulatory region seems to be conserved across a number of plant species [PMID 17993623].
   enzyme: ADP-ribose pyrophosphohydrolase, encoded by AT4G11980
- (24Z)-24-ethylidenelophenol + a ferrocytochrome b5 + dioxygen + H+ => (24Z)-4α-hydroxymethyl-stigmasta-7,24(24^1)-dien-3β-ol + a ferricytochrome b5 + H2O (EC 1.14.13; RXN-11935)
   enzyme: 24-ethylidenelophenol 4α-methyl oxidase, encoded by AT1G07420; evidence: PMID 11707264, 14653780. Note: Several lines of evidence suggest that this enzyme is involved in the second of two demethylation steps that occur during plant sterol biosynthesis [PMID 14653780]. It should be capable of performing the reaction: 4α-methyl-δ7-sterol + 3 NADPH + 3H+ + 3 O2 -> a 4α-carboxy, δ-7-sterol + 3 NADP+ + 3 H2O. Enzymes of this class carry out three successive monooxygenation steps on the methyl group causing it to undergo the following series of changes: CH3->CH2OH->CHO->COOH. The final product of these reactions can then be acted on by a 3β-hydroxysteroid-dehydrogenase/C4-decarboxylase and a 3-keto-reductase to produce the final demethylated product [PMID 14653780]. To date, no direct assays of this enzyme's activities have been performed.
- a hydroxyacyl-CoA + 3 malonyl-CoA + 2 H+ <=> a hydroxylated tetraketide α-pyrone + 3 CO2 + 4 coenzyme A (RXN-12183)
   enzyme: tetraketide α-pyrone synthase, encoded by PKSA (AT1G02050), PKSB (AT4G34850); evidence: PMID 20442277. Note: LAP5 (AT4G34850) and LAP6 (AT1G02050) belong to the type III polyketide synthase (PKS) superfamily. In vitro assay of the LAP5 and LAP6 recombinant proteins detected multiple enzyme activities, which however does not include naringenin chalcone synthase activity. The recombinant protein was shown to condense one molecule of 4-coumaroyl-CoA with 2 molecule of malonyl-CoA to form trans- and cis-bisnoryangonin. However bisnoryangonin has been reported as an enzymatic 'derailment' product (i.e., an incomplete biosynthetic product that detaches from the enzyme prior to completion of all the enzymatic steps). In addition, no presence of bisnoryangonin or its glycosides was detected in the Arabidopsis plants, indicating that bisnoryangonin is unlikely the in vivo physiological product of LAP5 and LAP6. The recombinant protein was also shown to catalyze condensation reactions using medium- and long-chain fatty acyl-CoA and malonyl-CoA as starter molecules, resulting in the formation of triketide (major products) and tetraketide (minor products) alpha-pyrone lipids. Again, pyrone lipids were not detected in Arabidopsis developing anthers, where LAP5 and LAP6 are supposed to express and function. As such, the physiological substrates and the biological functions of LAP5 and LAP6 remain unclear.
- 24-methylenecycloartanol + a ferrocytochrome b5 + dioxygen + H+ => 4α-hydroxymethyl,4β,14α-dimethyl-9β,19-cyclo-5α-ergost-24(24^1)-en-3β-ol + a ferricytochrome b5 + H2O (EC 1.14.13; RXN-11926)
   enzyme: 24-methylenecycloartanol 4α-methyl oxidase, encoded by AT4G12110; evidence: PMID 14653780. Note: Several lines of evidence suggest that this enzyme is involved in the first of two demethylation steps that occur during plant sterol biosynthesis [PMID 14653780]. It should be capable of performing the reaction: a 4,4-dimethyl-9β,19-cyclopropylsterol + 3NADPH + 3H+ + 3O2 -> a 4α-carboxy, 4β-methyl-9β,19-cyclopropylsterol) + 3NADP+ + 3H2O. Enzymes of this class carry out three successive monooxygenation steps on the methyl group causing it to undergo the following series of changes: CH3->CH2OH->CHO->COOH. The final product of these reactions can then be acted on by a 3β-hydroxysteroid-dehydrogenase/C4-decarboxylase and a 3-keto-reductase to produce the final monomethylated product [PMID 14653780]. But, to date, no direct assays of this enzyme's activities have been performed.
- feruloyl-CoA <=> 6'-hydroxyferuloyl-CoA (RXN4FS-5)
   enzyme: 2-oxoglutarate-dependent dioxygenase, encoded by AT3G13610
- (1Z,2S)-2-methylbutanal oxime => (2S)-methylbutanenitrile + H2O (EC 1.14.13.-; RXN-9641)
   enzyme: AT5G25130, encoded by AT5G25130
- 3-methyl-2-oxobutanoate + HctE-PCP1-Domain + ATP + NADPH + H+ => 3-methyl-2-hydroxybutanoyl-[PCP1 domain within HctE NRPS] + AMP + pyrophosphate + NADP+ (RXN-23058)
   enzyme: enzyme, encoded by AT1G02020
- a reduced thioredoxin [in] + an-oxidized-DsbD-protein [membrane] => an oxidized thioredoxin [in] + a-reduced-DsbD-protein [membrane] (EC 1.8.4.16; RXN-20161)
   enzyme: thioredoxin:protein disulfide reductase, encoded by AT4G03520, AT1G03680
- 4α-hydroxymethyl-5α-cholesta-7,24-dien-3β-ol + dioxygen + 2 ferrocytochrome b5 + 2 H+ => 4α-formyl-5α-cholesta-7,24-dien-3β-ol + 2 ferricytochrome b5 + 2 H2O (EC 1.14.13; RXN-11957)
   enzyme: 4α-hydroxymethyl-5α-cholesta-7,24-dien-3β-ol-4α-methyl oxidase, encoded by AT1G07420; evidence: PMID 11707264, 14653780. Note: Several lines of evidence suggest that this enzyme is involved in the second of two demethylation steps that occur during plant sterol biosynthesis [PMID 14653780]. It should be capable of performing the reaction: 4α-methyl-δ7-sterol + 3 NADPH + 3H+ + 3 O2 -> a 4α-carboxy, δ-7-sterol + 3 NADP+ + 3 H2O. Enzymes of this class carry out three successive monooxygenation steps on the methyl group causing it to undergo the following series of changes: CH3->CH2OH->CHO->COOH. The final product of these reactions can then be acted on by a 3β-hydroxysteroid-dehydrogenase/C4-decarboxylase and a 3-keto-reductase to produce the final demethylated product [PMID 14653780]. To date, no direct assays of this enzyme's activities have been performed.
- esculin + H2O <=> esculetin + β-D-glucopyranose (RXN-10783)
   enzyme: esculin beta-glucosidase, encoded by BGLU44 (AT3G18080)
- isofucosterol => Δ24-25-sitosterol (RXN-4221)
   enzyme: isofucosterol isomerase, encoded by DWF1 (AT3G19820)
- a 2-thiouridine34 in tRNA + a 5,10-methylenetetrahydrofolate + ammonium + GTP + H2O + an oxidized electron acceptor => a 5-aminomethyl-2-thiouridine34 in tRNA + a 7,8-dihydrofolate + GDP + phosphate + a reduced electron acceptor + H+ (RXN0-7083)
   enzyme: enzyme, encoded by AT1G78010
- chalinasterol <=> 24-methyldesmosterol (RXN-4222)
   enzyme: 24-methylenecholesterol isomerase, encoded by DWF1 (AT3G19820)
- maltose + maltohexaose => maltoheptaose + D-glucopyranose (MALTODEG-RXN)
   enzyme: 4-alpha-glucanotransferase, encoded by AT2G40840; evidence: PMID 14996213, 16640603, 17028209. Note: DPE2 (disproportionating enzyme 2) is a cytosolic enzyme involved in metabolizing maltose exported from the chloroplast during starch degradation. dpe2 mutant plants have higher levels of starch at the end of the night than wild type plants and they also have elevated levels of maltose and decreased levels of sucrose overall which is consistent with the proposed role for DPE2 in sucrose biosynthesis [PMID 14996213]. As an α-glucanotransferase, DPE2 transfers a donor glycosyl unit to an acceptor, releasing glucose in the process. Early examinations of this enzyme showed that it could use the non-physiologically relevant glycogen as an acceptor [PMID 14996213]. Further in vitro experiments show that it can use glucose, glycogen, and maltose as a glycosyl donor and can act on a wide variety of substrates including monosaccharides (such as glucose, D-mannose and D-xylose) and maltodextrins such as maltotriose [PMID 16640603]. However, several lines of evidence now suggest that the poorly defined class of compounds referred to as Soluble HeteroGlycans (SHG) likely serve as the physiologically relevant acceptor of DPE2-donated glucosyl units in the cytosol [PMID 16640603]. And, there is also evidence that DPE2 uses the maltose anomeric form of maltose produced from starch degradation in the chloroplast as its preferred substrate [PMID 17028209].
